Candidate Homo sapiens genes, from OCR of the figure and alias matching: SFRP1, CTNNB1, APC, NANOG

Caption: The suggested mechanism by which the loss of SFRP1 expression in epithelial cells linked with the stromal SFRP1 signalling axis promotes the stemness of prostate cancer cells and reduces their sensitivity to bicalutamide. SFRP1 induces higher SOX2, OCT4, and NANOG expression levels, all within the context of WNT/β-catenin pathway activation.
Paper: SFRP1 induces a stem cell phenotype in prostate cancer cells. Alberto Losada-García, et al. Front Cell Dev Biol. 2023;11:1096923. PMC10033548, F7
Pathway figure: SFRP1 induces a stem cell phenotype in prostate cancer cells
